Candidate Homo sapiens genes, from OCR of the figure and alias matching: MSC, JAK2, STAT3, CASP3
Candidate Mus musculus genes, from OCR of the figure and alias matching: Msc, stb, Mtor, Rictor, Jak2, Stat3, Casp3

Caption: MSCs activate the adaptive immune response by recognizing Toll-like receptors (TLR2, 4), thus activating the PI3K/AKT and NF-κB signaling pathways to regulate the inflammatory response. Furthermore, MSCs can regulate the abnormal secretion of the anti-inflammatory cytokine IL-6, thus promoting the activation of the downstream signaling factors JAK2 and STAT3. The phosphorylation of signaling pathway factors induces NF-κB activation to promote the expression of IL-Iβ, IL-18, TNF-α and IL-6 in the cytoplasm to the nucleus, which leads to an inflammatory storm.
Paper: Regulation of Inflammatory Cytokine Storms by Mesenchymal Stem Cells. Lu Wang, et al. Front Immunol. 2021;12:726909. PMC8358430, F1
Pathway figure: Inflammatory Cytokine Storms by Mesenchymal Stem Cells
